Regulon: CLOBOL_00921 regulon
Organism: Clostridium bolteae ATCC BAA-613
Source: RegPrecise 3
Regulator type: Transcription factor
Size: 2 genes in 2 operons
Method: comparative genomics reconstruction; positions are relative to the first gene's start codon
Regulator family: GntR/MocR
Regulator locus tag: CLOBOL_00921
Regulog: CLOBOL_00921 - Clostridia-3

Regulated operons:
- CLOBOL_00922. Site: AAATTGTCT-(3)-ATACAATTC at -105 (score 8.7). Genes: CLOBOL_00922: Pyridoxal phosphate-dependent transferase, major region, subdomain 1.
- CLOBOL_00921. Site: GAATTGTAT-(3)-AGACAATTT at -102 (score 8.7). Genes: CLOBOL_00921: Transcriptional regulator, GntR family domain / Aspartate aminotransferase (EC 2.6.1.1).
